Defective GGT1 causes GLUTH

Organism: Homo sapiens
Source: Reactome R-HSA-5579022

To be excreted in urine, glutathione conjugates undergo several hydrolysis steps to form mercapturic acids which are readily excreted. The first step is the hydrolysis of a gamma-glutamyl residue from the conjugate catalysed by gamma-glutamyltransferases (GGTs). These are membrane-bound, heterodimeric enzymes composed of light and heavy peptide chains. Extracellular glutathione (GSH) or its conjugates can be hydrolysed to give cysteinylglycine (CG, or CG conjugates) and free glutamate (L-Glu). Hydrolysis of GSH provides cells with a local cysteine supply and contributes to intracellular GSH levels (Heisterkamp et al. 2008). Defects in GGT1 can cause glutathionuria (GLUTH; MIM:231950), an autosomal recessive disorder characterised by increased GSH concentration in the plasma and urine. Mutations that cause GLUTH can occur in both chains of the GGT1 dimer (Heisterkamp et al. 2008, Aoyama & Nakaki 2013).
PMID: 18357469, 24145751

Parent pathway: Metabolic disorders of biological oxidation enzymes

Steps:

(1) Defective GGT1 does not hydrolyse GSH
Failed reaction: it does not take place, and no products form. Normal inputs: H2O + GSH
Compartment: extracellular region
Defective catalyst: GGT1 mutants [plasma membrane], lacking its normal glutathione gamma-glutamate hydrolase (EC 3.4.19.13)
To be excreted in urine, glutathione conjugates undergo several hydrolysis steps to form mercapturic acids which are readily excreted. The first step is the hydrolysis of a gamma-glutamyl residue from the conjugate catalysed by gamma-glutamyltransferases (GGTs). These are membrane-bound, heterodimeric enzymes composed of light and heavy peptide chains. Extracellular glutathione (GSH) or its conjugates can be hydrolysed to produce cysteinylglycine (CG, or CG conjugates) and free glutamate (L-Glu). Defects in GGT1 can cause glutathionuria (GLUTH; MIM:231950), an autosomal recessive disorder characterised by increased GSH concentration in the plasma and urine. Mutations that cause GLUTH can occur in both chains of the GGT1 dimer. R107H and R107Q in the heavy chain play a significant role in substrate binding rather than catalysis (Ikeda et al. 1993). S451A, S452A, D423A and D423E mutations in the light, catalytic chain of GGT1 completely or almost completely result in loss of function of the enzyme (Ikeda et al. 1995, Ikeda et al. 1995b).
Where:
  GSH = glutathione
  GGT1 mutants = any of GGT1(1-380) R107H, GGT1(1-380) R107Q, GGT1(381-569) D423A, GGT1(381-569) D423E, GGT1(381-569) S451A, GGT1(381-569) S452A
PMID: 7759490, 8095045, 7673200

Genes (1): GGT1